Sorbitol
Bos taurus, Comparative Toxicogenomics Database, MeSH D013012

Sorbitol results in increased activity of protein:
- MAPKAPK2, TH (PMID 9288946)

Interactions in context:
- SB 203580 inhibits the reaction [Sorbitol results in increased activity of MAPKAPK2 protein] (PMID 9288946)
- SB 203580 inhibits the reaction [Sorbitol results in increased activity of TH protein] (PMID 9288946)
